MNXR180980: quinate dehydrogenase (quinone)

Reaction: benzosemiquinone + L-quinate = hydroquinone + 3-dehydroquinate
Not balanced or not checked.
EC numbers: 1.1.5.8 (quinate/shikimate dehydrogenase (quinone))

The same reaction in each source database:
- ModelSEED rxn35593 (quinate dehydrogenase (quinone); 1.1.99.25-RXN.c.metaexp.BENZOSEMIQUINONE_HYDROQUINONE; NAD(P)+-independent quinate dehydrogenase; quinate:pyrroloquinoline-quinone 5-oxidoreductase; quinate:quinol 3-oxidoreductase): Quinate + p-Benzosemiquinone = H+ + Quinol + 5-Dehydroquinate
- ModelSEED rxn35600 (quinate dehydrogenase (quinone); 1.1.99.25-RXN.e.metaexp.BENZOSEMIQUINONE_HYDROQUINONE; NAD(P)+-independent quinate dehydrogenase; quinate:pyrroloquinoline-quinone 5-oxidoreductase; quinate:quinol 3-oxidoreductase): Quinate + p-Benzosemiquinone = H+ + Quinol + 5-Dehydroquinate
